Organism: Synechocystis sp. (strain ATCC 27184 / PCC 6803 / Kazusa)

Sub-pathway: L-glutamate from 2-oxoglutarate and L-glutamine (ferredoxin route)
Step 1 of 1: Ferredoxin-dependent glutamate synthase 1, gene gltB (sll1502), UniProt P55037, EC 1.4.7.1
  2 oxidized [2Fe-2S]-[ferredoxin] + 2 L-glutamate = L-glutamine + 2 reduced [2Fe-2S]-[ferredoxin] + 2-oxoglutarate + 2 H(+) [RHEA:12128]
  Cofactors: [3Fe-4S] cluster, FAD, FMN
Step 1 of 1: Ferredoxin-dependent glutamate synthase 2, gene gltS (sll1499), UniProt P55038, EC 1.4.7.1
  2 oxidized [2Fe-2S]-[ferredoxin] + 2 L-glutamate = L-glutamine + 2 reduced [2Fe-2S]-[ferredoxin] + 2-oxoglutarate + 2 H(+) [RHEA:12128]
  Cofactors: [3Fe-4S] cluster, FAD, FMN

Pathway: L-glutamate biosynthesis via GLT pathway (amino-acid biosynthesis) in Synechocystis sp. (strain ATCC 27184 / PCC 6803 / Kazusa).
